Organism: Homo sapiens
Source: UbiBrowser, known E3 ligase substrates

Substrates (9):
- YBX1 (Y-box binding protein 1): PMID 26343856
- RARA (retinoic acid receptor alpha): PMID 19350571
- RARB (retinoic acid receptor beta): PMID 19350571
- CCNC (cyclin C): PMID 35343092
- OPTN (optineurin): PMID 25026213
- RAC1 (Rac family small GTPase 1): PMID 22036506
- SPIN1 (spindlin 1): PMID 33421097
- CCND1 (cyclin D1): PMID 17694067
- GOLM1 (golgi membrane protein 1): PMID 21988917

E3 family: HECT
E3 ubiquitin ligase: HACE1 (HECT domain and ankyrin repeat containing E3 ubiquitin protein ligase 1)
